fatty acid β-oxidation I

Organism: Mus musculus
Source: MouseCyc (gene list; steps from MetaCyc)

Reactions in order:
1. a 2,3,4-saturated fatty acid + coenzyme A + ATP => a 2,3,4-saturated fatty acyl CoA + diphosphate + AMP (EC 6.2.1; ACYLCOASYN-RXN)
2. a 2,3,4-saturated fatty acyl CoA + an oxidized electron-transfer flavoprotein + H+ => a (2E)-2-enoyl-CoA + a reduced electron-transfer flavoprotein (EC 1.3.8; ACYLCOADEHYDROG-RXN)
3. a (3Z)-3-enoyl-CoA => a (2E)-2-enoyl-CoA (EC 5.3.3.8; ENOYL-COA-DELTA-ISOM-RXN)
4. a (2E)-2-enoyl-CoA + H2O <=> a 2,3,4-saturated (3S)-3-hydroxyacyl-CoA (EC 4.2.1.17; ENOYL-COA-HYDRAT-RXN)
   follows step 2
5. a 2,3,4-saturated (3R)-3-hydroxyacyl-CoA <=> a 2,3,4-saturated (3S)-3-hydroxyacyl-CoA (EC 5.1.2.3; OHBUTYRYL-COA-EPIM-RXN)
6. a 2,3,4-saturated (3S)-3-hydroxyacyl-CoA + NAD+ <=> a 2,3,4-saturated 3-oxoacyl-CoA + NADH + H+ (EC 1.1.1.35; OHACYL-COA-DEHYDROG-RXN)
   follows step 4
7. a 2,3,4-saturated 3-oxoacyl-CoA + coenzyme A => a 2,3,4-saturated fatty acyl CoA + acetyl-CoA (EC 2.3.1.16; KETOACYLCOATHIOL-RXN)

Genes (32): Hadh, Hsd17b4, Hsd17b10, Hadhb, Acaa1a, Acaa2, Acsm5, Acsm4, Acsm3, Acsm2, Acsm1, Acsl3, Slc27a5, Acsbg1, Acsl6, Slc27a6, Acsl5, Acsl4, Slc27a2, Acsbg2, Acadm, Acadsb, Acad11, Acad8, Acadvl, Acox2, Iws1, Eci2, Eci1, Echs1, Ehhadh, Hadha

Identifier: FAO-PWY
Synonyms: fatty acid β-oxidation I (generic)
Pathway class: Fatty Acid Degradation
Linked pathways: acetyl-CoA -> TCA cycle
Expected taxonomic range: Entamoebidae; Metazoa; Bacteria
References: PMID 12535077, 6271734, 15213221

Summary (from the reference record of this pathway):
The catabolism of fatty acids proceeds via several routes, which depend on the length of the acids, whether the number of carbons is odd or even, and whether they are saturated or unsaturated. This pathway represents the "core" cycle of β-oxidation, a mechanism that removes two carbon atoms with each turn of the cycle.

Saturated fattty acids that are routed into this core pathway are processed until only two or three carbons remain. When even-numbered fatty acids are broken down, the final product is the two-carbon compound acetyl-CoA, which is a basic intermediate of central metabolism, and can be routed into the TCA cycle for complete catabolism or routed into the glyoxylate cycle to be used for biosynthesis. When odd number fatty acids are broken down, the final product of the pathway is the three-carbon compound propanoyl-CoA, which in Escherichia coli is carboxylated to methylmalonyl-CoA and converted to succinyl-CoA (see propanoyl CoA degradation I).

Unsaturated fatty acids with cis double bonds located at odd-numbered carbon atoms enter the main pathway after a modification (see fatty acid β-oxidation III (unsaturated, odd number)). When cis double bonds are located at even-numbered carbon atoms (such as in linoleate), the acids are modified by a different route (see unsaturated, even numbered fatty acid β-oxidation).

Although enzymes of the pathway handle both short and long chain fatty acids, it is the long chain compounds that induce the enzymes of the pathway [PMID 6271734].

The pathway under anaerobic conditions

In the facultative anaerobic bacterium Escherichia coli the pathway can proceed under anaerobic conditions [PMID 12535077]. The enzymatic steps are identical, and the main difference is that the product of the pathway, acetyl-CoA, is oxidized using fumarate as the terminal electron acceptor [PMID 15213221]. However, a different set of enzymes is active under anaerobic conditions. In the anaerobic pathway FadI, FadJ, and FadK serve functions parallel to those of FadA, FadB, and FadD in the aerobic pathway [PMID 12535077]. In contrast to the aerobic pathway, octanoate and decanoate can serve as substrates for the anaerobic fatty acid oxidation pathway [PMID 12535077].

The glyoxylate cycle is necessary under both anaerobic and aerobic conditions of fatty acid oxidation to provide the carbon and energy for cell growth [PMID 12535077].
